uracil degradation II (oxidative)

3 reactions in ModelSEED biochemistry, ordered through shared intermediates.

1. uracil/thymine dehydrogenase (rxn27424): H2O + Uracil + Acceptor <=> 2 H+ + Malonylurea + Donor-H2. EC 1.17.99.4
2. Barbiturate amidohydrolase (rxn06105): H2O + Malonylurea => Malonuric acid. EC 3.5.2.1
3. 3-oxo-3-ureidopropanoate amidohydrolase (urea- and malonate-forming) (rxn07445): H2O + Malonuric acid => H+ + Urea + Malonate. EC 3.5.1.95

Classes: Uracil Degradation; Pyrimidine Nucleobase Degradation; Pyrimidine Nucleotide Degradation; Nucleoside and Nucleotide Degradation; Degradation/Utilization/Assimilation